butyrophilin-like protein 1
KEGG ortholog K28630
Symbol: BTNL1

## Functional classification
  KEGG Orthology (KO) > Not Included in Pathway or Brite > Unclassified: signaling and cellular processes > Others

## Genes in model organisms
  Mus musculus (house mouse): Btnl1
  Rattus norvegicus (rat): Btnl3

## References
  Jandke A et al. Butyrophilin-like proteins display combinatorial diversity in selecting and maintaining signature intraepithelial gammadelta T cell compartments. Nat Commun 11:3769 (2020) PMID:32724083
